# superpathway of pyrimidine deoxyribonucleotides de novo biosynthesis (PWY-7211)

Organism: Pseudomonas aeruginosa PAO1
Source: PAMDB

## Reactions of these enzymes among the pathway's metabolites
1. dCDP + Adenosine triphosphate => Adenosine diphosphate + dCTP + ADP; enzyme: Nucleoside diphosphate kinase (ndk)

## Proteins
Protein mazG (mazG, PA0935); Deoxyuridine 5'-triphosphate nucleotidohydrolase (dut, PA5321); Thymidylate synthase (thyA, PA0342); Thymidylate kinase (tmk, PA2962); Ribonucleoside-diphosphate reductase 1 subunit alpha (nrdA, PA1156); Ribonucleoside-diphosphate reductase 1 subunit beta (nrdB, PA1155); Carbamoyl-phosphate synthase large chain (carB, PA4756); Carbamoyl-phosphate synthase small chain (carA, PA4758); Aspartate carbamoyltransferase catalytic chain (pyrB, PA0402); dihydroorotase (pyrQ, PA5541); Dihydroorotase (pyrC, PA3527); noncatalytic dihydroorotase-like protein (PA0401); Orotate phosphoribosyltransferase (pyrE, PA5331); Orotidine 5'-phosphate decarboxylase (pyrF, PA2876); Dihydroorotate dehydrogenase (pyrD, PA3050); Uridylate kinase (pyrH, PA3654); Cytidylate kinase (cmk, PA3163); Nucleoside diphosphate kinase (ndk, PA3807); CTP synthase (pyrG, PA3637)

## Metabolites
UTP; CO2; UMP; orotidine+5%27-phosphate; 5-phospho-alpha-D-ribose+1-diphosphate; orotate; (S)-dihydroorotate; L-aspartate; N-carbamoyl-L-aspartate; L-glutamine; L-glutamate; ammonium; hydrogen+carbonate; carbamoyl-phosphate; CTP; phosphate; CDP; UDP; dTTP; dTDP; 5,10-methylenetetrahydrofolate; dTMP; 7,8-dihydrofolate; H2O; H+; dUMP; diphosphate; dUDP; dUTP; ATP; dCDP; dCTP; ADP